ZDB-PUB-180526-8
GO-CAM causal activity model. Organism: Danio rerio.
Gene products: caspa, caspb, pycard

Activities:
1. protein binding, enabled by pycard [physical interaction: PMID 29791979]
   input: pycard [PMID 29791979]
2. protein binding, enabled by pycard [physical interaction: PMID 29791979]
   input: caspa [PMID 29791979]
3. protein binding, enabled by caspa [physical interaction: PMID 29791979]
   input: caspb [PMID 29791979]